UBE2S: pathway-derived functional interactions
Reactome functional interaction network. Organism: Homo sapiens.

UBE2S acts on [catalysis, inhibition, same complex, shared input] CDK2.
UBE2S acts on [catalysis, same complex, shared input] RPS27A, UBA52, UBB, UBC.
UBE2S acts on [catalysis] CDC6, CDT1, GMNN.
UBE2S acts on and is acted on by [catalysis, same complex, shared input] ANAPC1, ANAPC10, ANAPC11, ANAPC15, ANAPC16, ANAPC2, ANAPC4, ANAPC5, ANAPC7, BUB1B, BUB3, CDC16, CDC20, CDC23, CDC26, CDC27, CDK1, MAD2L1, UBE2C, UBE2D1, UBE2E1.
UBE2S acts on and is inhibited (-) by [activation, inhibition, same complex, shared input] EHMT1, EHMT2.
UBE2S acts on and is inhibited (-) by [activation, inhibition] VENTX.
UBE2S is acted on by [catalysis, same complex, shared input] CCNB1, PLK1.
UBE2S is acted on by [catalysis] ADRM1, PSMA1, PSMA2, PSMA3, PSMA4, PSMA5, PSMA6, PSMA7, PSMB1, PSMB2, PSMB3, PSMB4, PSMB5, PSMB6, PSMB7, PSMC1, PSMC2, PSMC3, PSMC4, PSMC5, PSMC6, PSMD1, PSMD11, PSMD12, PSMD13, PSMD14, PSMD2, PSMD3, PSMD6, PSMD7, PSMD8, SEM1.
UBE2S is acted on by [expression control] TAF1.
UBE2S is functionally linked, without direction, to [same complex, shared input] AURKA, AURKB, FZR1, NEK2, PTTG1, RB1, SKP2.
UBE2S is functionally linked, without direction, to [same reaction] CEBPB, NFKB1, RELA.
UBE2S is functionally linked, without direction, to [shared input] UBA1, UBA6.
UBE2S is inhibited by (-) [inhibition] CDKN1A, CDKN1B.